MNXR167685: reaction in the MetaNetX namespace

Reaction: 3-oxo-(13Z)-eicosenoyl-CoA + H(+) + NADPH = (R)-3-hydroxy-(13Z)-eicosenoyl-CoA + NADP(+)
Mass and charge balanced.

The same reaction in each source database:
- Rhea 39695: 3-oxo-(13Z)-eicosenoyl-CoA + NADPH + H(+) = (R)-3-hydroxy-(13Z)-eicosenoyl-CoA + NADP(+)
